Caption: Metabolic reprogramming of macrophages. In a steady state, glucose in Mϕs is metabolized to acetyl-CoA (Ac-CoA) by the glycolysis pathway, and further metabolized for energy production in the TCA cycle (top). When Mϕs receive an inflammatory stimulus, such as that provided by TLR agonists, they shift to an inflammatory M1 type of metabolism in which lactate production is dominant in glycolysis and itaconate is synthesized from aconitate. Because this itaconate inhibits the succinate dehydrogenase that converts succinate to fumarate, the TCA cycle flux is disrupted. The inhibition of succinate dehydrogenase leads to accumulation of succinate, which in turn stabilizes HIF1α, a critical transcription factor for the induction of proinflammatory cytokines, including IL-1β (left). In M2 or anti-inflammatory type Mϕs, metabolism is highly dependent on ATP production by oxidative phosphorylation (OXPHOS) based on fatty acid oxidation (right). In the absence of Slc15a4, PDH activity is reduced, thereby impairing the coupling between glycolysis and the TCA cycle, and reducing the supply of Ac-CoA to the TCA cycle (meanwhile, glycolysis is skewed to produce more lactate). The reduced Ac-CoA level in the TCA cycle decreases downstream products, including itaconate and succinate, while the compensatory use of glutamine is increased. This imbalance in metabolism alters the pattern of inflammatory cytokine production (middle) (). Metabolites that characterize M1 Mϕs are indicated by red lines and metabolites that characterize M2 Mϕs are indicated by blue lines.
Paper: Metabolic control from the endolysosome: lysosome-resident amino acid transporters open novel therapeutic possibilities. Toshihiko Kobayashi, et al. Front Immunol. 2023;14:1243104. PMC10540624, F3
Pathway figure: Metabolic control from the endolysosome: lysosome-resident amino acid transporters open novel therapeutic possibilities
